alas1 (ZFIN:ZDB-GENE-001229-2)
Organism: Danio rerio
Type: Gene Ontology causal activity model

Annotated activities:
- alas1 acts causally upstream of or within neutrophil differentiation [mutant phenotype: PMID 29954941]